Reaction: UDP + genistin 7-O-gentiobioside = UDP-alpha-D-glucose + genistein 7-O-beta-D-glucoside
Mass and charge balanced.

The same reaction in each source database:
- MetaCyc: UDP-alpha-D-glucose + genistin => genistin 7-gentiobioside + UDP + H+
- ModelSEED: UDP-glucose + genistin = UDP + genistein 7-O-gentiobioside

Names: genistin 1,6-glucosyltransferase
EC numbers: 2.4.1
Source identifiers: MetaCyc RXN-13831, ModelSEED rxn42172
MetaNetX MNXR143886
